gpr4 (ZFIN:ZDB-GENE-101202-1)
GO-CAM causal activity model. Organism: Danio rerio.

Annotated activities:
- gpr4 has G protein-coupled receptor activity [direct assay: PMID 28270026]
- gpr4 acts causally upstream of or within response to acidic pH [direct assay: PMID 28270026]
- gpr4 acts causally upstream of or within G protein-coupled receptor signaling pathway [direct assay: PMID 25576873]